Nicotinate and nicotinamide metabolism in Acinetobacter baumannii AYE
Subsystem of iCN718, a genome-scale metabolic model of Acinetobacter baumannii AYE. It holds 18 reactions and 16 genes.

reaction | equation | compartment | EC | gene rule | PMID
L-aspartate oxidase | L-Aspartate + Fumarate → H+ + Iminoaspartate + Succinate | cytosol | 1.5.99 | ABAYE_RS05185 | -
Quinolinate synthase | Dihydroxyacetone phosphate + Iminoaspartate → 2 H2O + Phosphate + Quinolinate | cytosol | 2.5.1.72 | ABAYE_RS15465 | -
Nicotinate-nucleotide diphosphorylase (carboxylating) | 2 H+ + 5-Phospho-alpha-D-ribose 1-diphosphate + Quinolinate → CO2 + Nicotinate D-ribonucleotide + Diphosphate | cytosol | 2.4.2.19 | ABAYE_RS18965 | -
NAPRTase (rev) | Nicotinate D-ribonucleotide + Diphosphate → H+ + Nicotinate + 5-Phospho-alpha-D-ribose 1-diphosphate | cytosol | 2.4.2.11 | ABAYE_RS01050 | -
Nicotinate-nucleotide adenylyltransferase | ATP C10H12N5O13P3 + H+ + Nicotinate D-ribonucleotide → Deamino-NAD+ + Diphosphate | cytosol | 2.7.7.18, 2.7.7.1 | ABAYE_RS05090 or ABAYE_RS05090 | -
Nicotinate-mononucleotide adenylyltransferase | ATP C10H12N5O13P3 + Deamino-NAD+ + L-Glutamine + H2O → AMP C10H12N5O7P + L-Glutamate + H+ + NAD+ + Diphosphate | cytosol | 6.3.5.1 | ABAYE_RS14710 | -
Deamino-NAD+ nucleotidohydrolase | Deamino-NAD+ + H2O ⇌ AMP C10H12N5O7P + 2 H+ + Nicotinate D-ribonucleotide | cytosol | 3.6.1.22, 3.6.1.9 | ABAYE_RS13345 | -
5'-nucleotidase | H2O + Nicotinate D-ribonucleotide → Nicotinate D-ribonucleoside + Phosphate | cytosol | 3.1.3.5, 3.1.3.- | ABAYE_RS05690 or ABAYE_RS09695 | -
L-aspartate oxidase | L-Aspartate + NAD+ ⇌ 2 H+ + Iminoaspartate + NADH | cytosol | 1.4.1.21 | ABAYE_RS14155 | -
L-aspartate oxidase | L-Aspartate + NADP+ ⇌ 2 H+ + Iminoaspartate + NADPH | cytosol | 1.4.1.21 | ABAYE_RS14155 | -
L-aspartate oxidase | L-Aspartate + O2 → Hydrogen peroxide + H+ + Iminoaspartate | cytosol | 1.4.3.16 | ABAYE_RS05185 | -
Nicotinamidase | H2O + Nicotinamide → Nicotinate + Ammonium | cytosol | 3.5.1.19 | ABAYE_RS00855 | -
NAD kinase | ATP C10H12N5O13P3 + NAD+ → ADP C10H12N5O10P2 + H+ + NADP+ | cytosol | 2.7.1.23 | ABAYE_RS06435 | -
NAD(P) transhydrogenase | 2 H+ [extracellular space] + NADH [cytosol] + NADP+ [cytosol] → 2 H+ [cytosol] + NAD+ [cytosol] + NADPH [cytosol] | several | 1.6.1.1 | ABAYE_RS06180 | -
NAD diphosphatase | H2O + NAD+ → AMP C10H12N5O7P + 2 H+ + NMN C11H14N2O8P | cytosol | 3.6.1.22, 3.6.1.9 | ABAYE_RS13345 | -
Nicotinamide ribonucleotide phosphohydrolase | H2O + NMN C11H14N2O8P → Phosphate + N Ribosylnicotinamide C11H15N2O5 | cytosol | 3.1.3.5, 3.1.3.- | ABAYE_RS05690 or ABAYE_RS09695 | -
Nicotinamide-nucleotide adenylyltransferase | ATP C10H12N5O13P3 + H+ + NMN C11H14N2O8P → NAD+ + Diphosphate | cytosol | 2.7.7.18, 2.7.7.1 | ABAYE_RS05090 or ABAYE_RS05090 | -
NADTRHD2 | NADH + NADP+ → H+ + NAD+ + NADPH | cytosol | - | ABAYE_RS15915 and ABAYE_RS15920 and ABAYE_RS15925 | - Closed in the default model.